# Endothelin B receptor (gene EDNRB, UniProt P28088, BMDBP02797, locus 12q22)

Organism: Bos taurus
Type: enzyme
General function: Involved in endothelin receptor activity
Specific function: Non-specific receptor for endothelin 1, 2, and 3. Mediates its action by association with G proteins that activate a phosphatidylinositol-calcium second messenger system.

## Associated metabolites
Calcium